Pathway figure: Histone Acetylation-Mediated Regulation of the Hippo Pathway
Paper: Histone Acetylation-Mediated Regulation of the Hippo Pathway. Dipanjan Basu, et al. PLoS One. 2013;8(5):e62478. PMC3646011, F7

Caption: Exposure to certain drugs affecting DNA or chromatin results in enhanced expression of secreted growth factors and cytokines. These secreted factors (SFs) may in turn signal in autocrine/paracrine manner for activation of Akt and inhibition of GSK3 beta associated degradation complex (GSK3β/DC) resulting in stabilization of TAZ oncogene. Consequently, expression of EMT genes is enhanced, leading to increased cell migration and drug resistance (DR) in both drug affected and neighboring cells. These processes can be overcome by using pyrvinium (PYR), a pharmacological activator of GSK3 beta associated degradation complex.
